D-glycero-D-manno-heptose 7-phosphate biosynthesis in Buchnera aphidicola subsp. Acyrthosiphon pisum (strain APS) (Acyrthosiphon pisum symbiotic bacterium)

Class: Carbohydrate biosynthesis

Sub-pathway: D-glycero-alpha-D-manno-heptose 7-phosphate and D-glycero-beta-D-manno-heptose 7-phosphate from sedoheptulose 7-phosphate
Step 1 of 1: Phosphoheptose isomerase, gene gmhA (BU250), UniProt P57338, EC 5.3.1.28
  2 D-sedoheptulose 7-phosphate = D-glycero-alpha-D-manno-heptose 7-phosphate + D-glycero-beta-D-manno-heptose 7-phosphate [RHEA:27489]
  Cofactors: Zn(2+)
  Location: Cytoplasm
  Evidence for the pathway: by sequence model
